Organism: Geobacter sulfurreducens (strain ATCC 51573 / DSM 12127 / PCA)

Sub-pathway: L-histidine from 5-phospho-alpha-D-ribose 1-diphosphate
Step 1 of 9: ATP phosphoribosyltransferase 1, gene hisG1 (GSU1530), UniProt P60804, EC 2.4.2.17
  1-(5-phospho-beta-D-ribosyl)-ATP + diphosphate = 5-phospho-alpha-D-ribose 1-diphosphate + ATP [RHEA:18473]
  Cofactors: Mg(2+)
  Regulation: Feedback inhibited by histidine.
  Location: Cytoplasm
  Evidence for the pathway: by sequence model
Step 1 of 9: ATP phosphoribosyltransferase 2, gene hisG2 (GSU3101), UniProt P60836, EC 2.4.2.17
  1-(5-phospho-beta-D-ribosyl)-ATP + diphosphate = 5-phospho-alpha-D-ribose 1-diphosphate + ATP [RHEA:18473]
  Location: Cytoplasm
Step 1 of 9: ATP phosphoribosyltransferase regulatory subunit, gene hisZ (GSU3307), UniProt P60837
  Location: Cytoplasm
  Function: Required for the first step of histidine biosynthesis. May allow the feedback regulation of ATP phosphoribosyltransferase activity by histidine.
  Evidence for the pathway: by sequence model
Step 2 of 9: Phosphoribosyl-ATP pyrophosphatase, gene hisE (GSU3094), UniProt P60536, EC 3.6.1.31
  1-(5-phospho-beta-D-ribosyl)-ATP + H2O = 1-(5-phospho-beta-D-ribosyl)-5'-AMP + diphosphate + H(+) [RHEA:22828]
  Location: Cytoplasm
  Evidence for the pathway: by sequence model
Step 3 of 9: Phosphoribosyl-AMP cyclohydrolase, gene hisI (GSU1531), UniProt P60542, EC 3.5.4.19
  1-(5-phospho-beta-D-ribosyl)-5'-AMP + H2O = 1-(5-phospho-beta-D-ribosyl)-5-[(5-phospho-beta-D-ribosylamino)methylideneamino]imidazole-4-carboxamide [RHEA:20049]
  Cofactors: Mg(2+), Zn(2+)
  Location: Cytoplasm
  Function: Catalyzes the hydrolysis of the adenine ring of phosphoribosyl-AMP.
  Evidence for the pathway: by sequence model
Step 4 of 9: 1-(5-phosphoribosyl)-5-[(5-phosphoribosylamino)methylideneamino] imidazole-4-carboxamide isomerase, gene hisA (GSU3096), UniProt P60581, EC 5.3.1.16
  1-(5-phospho-beta-D-ribosyl)-5-[(5-phospho-beta-D-ribosylamino)methylideneamino]imidazole-4-carboxamide = 5-[(5-phospho-1-deoxy-D-ribulos-1-ylimino)methylamino]-1-(5-phospho-beta-D-ribosyl)imidazole-4-carboxamide [RHEA:15469]
  Location: Cytoplasm
  Evidence for the pathway: by sequence model
Step 5 of 9: Imidazole glycerol phosphate synthase subunit HisF, gene hisF (GSU3095), UniProt P60715, EC 4.3.2.10
  5-[(5-phospho-1-deoxy-D-ribulos-1-ylimino)methylamino]-1-(5-phospho-beta-D-ribosyl)imidazole-4-carboxamide + L-glutamine = D-erythro-1-(imidazol-4-yl)glycerol 3-phosphate + 5-amino-1-(5-phospho-beta-D-ribosyl)imidazole-4-carboxamide + L-glutamate + H(+) [RHEA:24793]
  Location: Cytoplasm
  Evidence for the pathway: by sequence model
Step 5 of 9: Imidazole glycerol phosphate synthase subunit HisH, gene hisH (GSU3097), UniProt P60599, EC 4.3.2.10, 3.5.1.2
  5-[(5-phospho-1-deoxy-D-ribulos-1-ylimino)methylamino]-1-(5-phospho-beta-D-ribosyl)imidazole-4-carboxamide + L-glutamine = D-erythro-1-(imidazol-4-yl)glycerol 3-phosphate + 5-amino-1-(5-phospho-beta-D-ribosyl)imidazole-4-carboxamide + L-glutamate + H(+) [RHEA:24793]
  L-glutamine + H2O = L-glutamate + NH4(+) [RHEA:15889]
  Location: Cytoplasm
  Function: IGPS catalyzes the conversion of PRFAR and glutamine to IGP, AICAR and glutamate. The HisH subunit catalyzes the hydrolysis of glutamine to glutamate and ammonia as part of the synthesis of IGP and AICAR. The resulting ammonia molecule is channeled to the active site of HisF.
  Evidence for the pathway: by sequence model
Step 6 of 9: Imidazoleglycerol-phosphate dehydratase, gene hisB (GSU3098), UniProt P60885, EC 4.2.1.19
  D-erythro-1-(imidazol-4-yl)glycerol 3-phosphate = 3-(imidazol-4-yl)-2-oxopropyl phosphate + H2O [RHEA:11040]
  Location: Cytoplasm
  Evidence for the pathway: by sequence model
Step 7 of 9: Histidinol-phosphate aminotransferase, gene hisC (GSU3099), UniProt P61000, EC 2.6.1.9
  L-histidinol phosphate + 2-oxoglutarate = 3-(imidazol-4-yl)-2-oxopropyl phosphate + L-glutamate [RHEA:23744]
  Cofactors: pyridoxal 5'-phosphate
  Evidence for the pathway: by sequence model
Step 9 of 9: Histidinol dehydrogenase, gene hisD (GSU3100), UniProt P60859, EC 1.1.1.23
  L-histidinol + 2 NAD(+) + H2O = L-histidine + 2 NADH + 3 H(+) [RHEA:20641]
  Cofactors: Zn(2+)
  Function: Catalyzes the sequential NAD-dependent oxidations of L-histidinol to L-histidinaldehyde and then to L-histidine.
  Evidence for the pathway: by sequence model

Pathway: L-histidine biosynthesis (amino-acid biosynthesis) in Geobacter sulfurreducens (strain ATCC 51573 / DSM 12127 / PCA).
